Automatic matches of the figure's words to Homo sapiens gene names (unchecked): CTSH, VEGFA, IL1B, NOS3, KDR, FLT1, ACVRL1, TEK, ERG
Automatic matches of the figure's words to Mus musculus gene names (unchecked): Ctsh, Vegfa, Il1b, Nos3, Kdr, Flt1, Acvrl1, Tek, Erg

Caption: Multi-omics framework identifies CTSH as a causal regulator of proliferative diabetic retinopathy (PDR). (A) Study design integrating GWAS, eQTL, pQTL, and PDR datasets through Mendelian randomization (MR) and colocalization analyses, followed by experimental validation in diabetic mouse models, human fibrovascular membranes, peripheral blood mononuclear cells (PBMCs), and in vitro systems. (B) Single-cell RNA-seq datasets from DR fibrovascular membranes showing myeloid-enriched CTSH expression and association with angiogenesis and inflammatory signaling pathways. (C) Conceptual framework illustrating CTSH as a causal regulator of incident PDR. (D) UK Biobank analysis comparing CTSH expression between DR and controls. (E) Correlation network showing positive associations between CTSH and VEGF-family proteins, vascular signaling mediators (ACVRL1, FLT1/KDR, NOS3, NOTCH, TEK), and inflammatory/immune regulators. (F) Proposed mechanistic model in which CTSH integrates inflammatory and hypoxic signaling upstream of VEGF, forming a feed-forward pathogenic loop
Paper: Cathepsin H drives hypoxia-associated inflammatory and angiogenic programs in diabetic retinopathy and represents a potential therapeutic target. Xuehao Cui, et al. Int J Biol Sci. 2026;22(9). PMC13182238, F1
Pathway figure: Multi-omics framework identifies CTSH as a causal regulator of proliferative diabetic retinopathy (PDR)
